Reaction: L-alanine (MNXM1105732) + ATP (MNXM3) + L-tryptophan (MNXM741553) = ADP (MNXM40333) + Ala-Trp (MNXM729885) + phosphate (MNXM9)
Not balanced or not checked.
Compounds:
- L-alanine (MNXM1105732; chebi:57972), C3H7NO2, charge 0, SMILES C[C@H]([NH3+])C(=O)[O-]
- ATP (MNXM3; chebi:30616), C10H12N5O13P3, charge -4, SMILES NC1=NC=NC2=C1N=CN2[C@@H]1O[C@H](COP(=O)([O-])OP(=O)([O-])OP(=O)([O-])[O-])[C@@H](O)[C@H]1O
- L-tryptophan (MNXM741553; chebi:57912), C11H12N2O2, charge 0, SMILES [NH3+][C@@H](CC1=CNC2=C1C=CC=C2)C(=O)[O-]
- ADP (MNXM40333; chebi:456216), C10H12N5O10P2, charge -3, SMILES NC1=NC=NC2=C1N=CN2[C@@H]1O[C@H](COP(=O)([O-])OP(=O)([O-])[O-])[C@@H](O)[C@H]1O
- Ala-Trp (MNXM729885; seedM:cpd15592)
- phosphate (MNXM9; chebi:43474), HO4P, charge -2, SMILES [H]OP(=O)([O-])[O-]

The same reaction in each source database:
- ModelSEED: ATP + L-Alanine + L-Tryptophan = ADP + Phosphate + H+ + Ala-Trp

Names: L-amino acid ligase (ala-trp); LAAL33

Source identifiers: ModelSEED rxn09923
MetaNetX MNXR145380
